The isoprene biosynthetic pathway in plants
Evolution of the Isoprene Biosynthetic Pathway in Kudzu. Thomas D. Sharkey, et al. Plant Physiol. 2005 Feb;137(2):700-712. PMC1065370, F1

The isoprene biosynthetic pathway in plants. The isoprene biosynthetic pathway in plants consists of the MEP pathway (modified from ) and isoprene synthase. Shown are the intermediates of the pathway: G3P, glyceraldehyde 3-phosphate; DXP; MEP; CDP-ME, 4-diphosphocytidyl-2C-methyl-d-erythritol 2-phosphate; CDP-MEP; ME-cPP, 2C-methyl-d-erythritol 2,4-cyclodiphosphate; HMBPP, 1-hydroxy-2-methyl-2-(E)-butenyl 4-diphosphate; IPP; DMAPP. The enzymes in the pathway are indicated in bold: DXS; DXR; CMS, CDP-ME synthase; CMK, CDP-ME kinase; MCS, ME-cPP synthase; HDS, HMBPP synthase; IDS, IPP/DMAPP synthase; IspS, isoprene synthase.

Possible Homo sapiens genes, matched automatically to the figure's text: CD2AP, CXCL9, IDS
